CD8B2
Organism: Homo sapiens
Protein name: T-cell surface glycoprotein CD8 beta-2 chain

Ligands in cell-cell communication lists:
HLA-A (HLA class I histocompatibility antigen, A alpha chain): listed by CellChatDB (via LIANA), CellChatDB v2, LIANA consensus, OmniPath ligrecextra; MHC-I signalling; cell-cell contact; KEGG: hsa04514
HLA-B (HLA class I histocompatibility antigen, B alpha chain): listed by CellChatDB (via LIANA), CellChatDB v2, LIANA consensus, OmniPath ligrecextra; MHC-I signalling; cell-cell contact; KEGG: hsa04514
HLA-C (HLA class I histocompatibility antigen, C alpha chain): listed by CellChatDB (via LIANA), CellChatDB v2, LIANA consensus, OmniPath ligrecextra; MHC-I signalling; cell-cell contact; KEGG: hsa04514
HLA-E (HLA class I histocompatibility antigen, alpha chain E): listed by CellChatDB (via LIANA), CellChatDB v2, LIANA consensus, OmniPath ligrecextra; MHC-I signalling; cell-cell contact; KEGG: hsa04514
HLA-F (HLA class I histocompatibility antigen, alpha chain F): listed by CellChatDB (via LIANA), CellChatDB v2, LIANA consensus, OmniPath ligrecextra; MHC-I signalling; cell-cell contact; KEGG: hsa04514
HLA-G (HLA class I histocompatibility antigen, alpha chain G): listed by CellChatDB (via LIANA), CellChatDB v2, LIANA consensus, OmniPath ligrecextra; MHC-I signalling; cell-cell contact; KEGG: hsa04514